Candidate Homo sapiens genes, from OCR of the figure and alias matching: PTEN, PDK1, TSC2, BAD

Caption: Schematic drawing of the PI3K/Akt signaling pathway. The phosphatidylinositol 3-kinase (PI3K) is activated through receptor-binding (receptor tyrosine kinases (RTKs) or G protein-coupled receptors (GPCR), sidled blue line) by growth factors (GF) or cytokines (CY) resulting in phosphorylation of PIP2. PIP3 subsequently serves as a second messenger allowing the binding of pleckstrin homology domain-containing proteins like Akt. Thereby the latter undergoes conformational changes leading to its phosphorylation and activation by PDK1 and mTORC2. Akt finally participates in the regulation of cellular processes like translation, cell growth and apoptosis by phosphorylating further proteins. Termination of the signaling cascade can either occur through the dephosphorylation of PIP3 by the phosphatase PTEN or SHIP, or further downstream through the dephosphorylation of Akt by PHLPP or PP2A.
Paper: Make Yourself at Home: Viral Hijacking of the PI3K/Akt Signaling Pathway. Nora Diehl, et al. Viruses. 2013 Dec;5(12):3192-3212. PMC3967167, Figure 1
Pathway figure: Schematic drawing of the PI3K/Akt signaling pathway
